4-hydroxyproline betaine 2-epimerase
Rhea reaction RHEA:47544

Enzyme classification: EC 5.1.1.22, 4-hydroxyproline betaine 2-epimerase
Equation: trans-4-hydroxy-L-proline betaine = cis-4-hydroxy-D-proline betaine
Left side:
- trans-4-hydroxy-L-proline betaine: CHEBI:85533; formula C7H13NO3, charge 0; SMILES C[N+]1(C)C[C@H](O)C[C@H]1C(=O)[O-]
Right side:
- cis-4-hydroxy-D-proline betaine: CHEBI:85534; formula C7H13NO3, charge 0; SMILES C[N+]1(C)C[C@H](O)C[C@@H]1C(=O)[O-]
Reaction SMILES (left to right): C[N+]1(C)C[C@H](O)C[C@H]1C(=O)[O-]>>C[N+]1(C)C[C@H](O)C[C@@H]1C(=O)[O-]
Status: approved, chemically balanced.
Cross-references: MetaCyc RXN-15948

Enzymes curated in Swiss-Prot (2 proteins, 2 organisms):
- Paracoccus denitrificans (strain Pd 1222): hpbD, 4-hydroxyproline betaine 2-epimerase (A1B198; experimental; PMID:24056934, PMID:24520058)
- Salipiger bermudensis (strain DSM 26914 / JCM 13377 / KCTC 12554 / HTCC2601) (Pelagibaca bermudensis): hpbD, 4-hydroxyproline betaine 2-epimerase (Q0FPQ4; experimental; PMID:24056934)

Literature: PMID:24056934, PMID:24520058
